Reaction: 4-hydroxybenzaldehyde:NAD+ oxidoreductase
KEGG reaction R01293

Equation:
4-Hydroxybenzaldehyde + NAD+ + H2O <=> 4-Hydroxybenzoate + NADH + H+

Compounds:
H2O (C00001, H2O)
NAD+ (C00003, C21H28N7O14P2)
NADH (C00004, C21H29N7O14P2)
H+ (C00080, H)
4-Hydroxybenzoate (C00156, C7H6O3)
4-Hydroxybenzaldehyde (C00633, C7H6O2)

Substrate-product pairs:
NAD+ / NADH (RC00001)
4-Hydroxybenzoate / 4-Hydroxybenzaldehyde (RC00075)

Pathways:
Toluene degradation (map00623)
Aminobenzoate degradation (map00627)
Metabolic pathways (map01100)
Microbial metabolism in diverse environments (map01120)

Enzymes:
benzaldehyde dehydrogenase (NAD+) (EC 1.2.1.28)
4-hydroxybenzaldehyde dehydrogenase (NAD+) (EC 1.2.1.64)

Orthologs:
benzaldehyde dehydrogenase (NAD) (xylC, K00141)

Cross-references:
RHEA: 20308
